Bacillus subtilis 168: enzymatic reactions outside pathways, EC 2.4

Source: BsubCyc

Reactions:
- undecaprenyl-diphospho-N-acetylmuramoyl-L-alanyl-γ-D-glutamyl-L-lysyl- D-alanyl-D-alanine + UDP-N-acetyl-α-D-glucosamine <=> H+ + undecaprenyldiphospho-N-acetyl-(N-acetylglucosaminyl)muramoyl-L-alanyl-γ-D-glutamyl-L-lysyl-D-alanyl-D-alanine + UDP (EC 2.4.1.227; RXN-8976)
   enzyme: UDP-N-acetylglucosamine-N-acetylmuramyl- (pentapeptide)pyrophosphoryl-undecaprenol N-acetylglucosamine transferase, encoded by murG (BSU15220)
- a pyrimidine nucleoside + phosphate + H+ <=> a pyrimidine base + α-D-ribose-1-phosphate (EC 2.4.2.2; PYRIMIDINE-NUCLEOSIDE-PHOSPHORYLASE-RXN)
   enzyme: pyrimidine-nucleoside phosphorylase, encoded by pdp (BSU39400)
- n (1→4)-α-D-glucan <=> n starch + n H2O (EC 2.4.1.18; RXN-7710)
   enzyme: 1,4-alpha-glucan branching enzyme, encoded by glgB (BSU30980)
- a glycogen + phosphate <=> α-D-glucose 1-phosphate + maltotetraose (EC 2.4.1.1; GLYMALTOPHOSPHORYL-RXN)
   enzyme: glycogen phosphorylase, encoded by glgP (BSU30940)
- a (1→4)-α-D-glucan + phosphate <=> a (1→4)-α-D-glucan + α-D-glucose 1-phosphate (EC 2.4.1.1; RXN0-5184)
   enzyme: glycogen phosphorylase, encoded by glgP (BSU30940)
- UDP-α-D-glucose + poly (glycerol phosphate) <=> H+ + α-D-glucosylpoly (glycerol phosphate) + UDP (EC 2.4.1.52; 2.4.1.52-RXN)
   enzyme: UDP-glucose:polyglycerol phosphate alpha-glucosyltransferase, encoded by tagE (BSU35730)
- maltotetraose + phosphate <=> maltotriose + α-D-glucose 1-phosphate (EC 2.4.1.1; RXN0-5182)
   enzyme: glycogen phosphorylase, encoded by glgP (BSU30940)
- a long-linear α-D-glucan + phosphate <=> a long-linear α-D-glucan + α-D-glucose 1-phosphate (EC 2.4.1.1; RXN-1826)
   enzyme: glycogen phosphorylase, encoded by glgP (BSU30940)
- sucrose + 6-kestotriose <=> β-D-glucose + 6,6-kestotetraose (EC 2.4.1.10; RXN-9068)
   enzyme: levansucrase, encoded by sacB (BSU34450)
- a glucosylated glycogenin <=> a glycogen (EC 2.4.1.18; RXN-7669)
   enzyme: 1,4-alpha-glucan branching enzyme, encoded by glgB (BSU30980)
- a peptidoglycan with (L-alanyl-γ-D-glutamyl-meso-2,6-diaminopimeloyl-D-alanyl-D-alanine) pentapeptide + undecaprenyldiphospho-N-acetyl-(N-acetylglucosaminyl)muramoyl-L-alanyl-γ-D-glutamyl-meso-2,6-diaminopimeloyl-D-alanyl-D-alanine => di-trans,octa-cis-undecaprenyl diphosphate + a peptidoglycan with (L-alanyl-γ-D-glutamyl-meso-2,6-diaminopimeloyl-D-alanyl-D-alanine) pentapeptide (EC 2.4.1.129; 2.4.1.129-RXN)
   enzyme: peptidoglycan glycosyltransferase (penicillin-binding proteins 1A and 1B), encoded by ponA (BSU22320)
- a purine ribonucleoside + phosphate <=> a purine base + α-D-ribose-1-phosphate (EC 2.4.2.1; PNP-RXN)
   enzyme: purine nucleoside phosphorylase, encoded by pupG (BSU23490), deoD (BSU19630)
- a N-acetylmuramoyl-pentapeptide-diphosphoundecaprenol + UDP-N-acetyl-α-D-glucosamine <=> a lipid II + UDP + 2 H+ (EC 2.4.1.227; RXN-9672)
   enzyme: UDP-N-acetylglucosamine-N-acetylmuramyl- (pentapeptide)pyrophosphoryl-undecaprenol N-acetylglucosamine transferase, encoded by murG (BSU15220)
- sucrose + a levan <=> β-D-glucose + a levan (EC 2.4.1.10; LEVANSUCRASE-RXN)
   enzyme: levansucrase, encoded by sacB (BSU34450)
